Regulator: hsa-miR-182-5p
Type: microRNA
Organism: Homo sapiens
Identifier: URS00001CC379_9606

Targets:
- hsa-miR-182-5p (microRNA) destabilizes FOXF2 by post transcriptional regulation. PMID 35068163
- hsa-miR-182-5p (microRNA) represses the expression of GNA13 by post transcriptional regulation. PMID 23329838